Pathway figure: Evidence for a Transketolase-Mediated Metabolic Checkpoint Governing Biotrophic Growth in Rice Cells by the Blast Fungus Magnaporthe oryzae
Paper: Evidence for a Transketolase-Mediated Metabolic Checkpoint Governing Biotrophic Growth in Rice Cells by the Blast Fungus Magnaporthe oryzae . Jessie Fernandez, et al. PLoS Pathog. 2014 Sep;10(9):e1004354. PMC4154871, F1
Automatic matches of the figure's words to Homo sapiens gene names (unchecked): FBP1, WDTC1

Caption: Following Berg and colleagues, , we considered four scenarios for the fate of glucose 6-phosphate (G6P) during infection-related processes. Mode 1: More ATP than NADPH is required. G6P enters glycolysis through its conversion to fructose 6-phosphate by phosphoglucose isomerase 1 (Pgi1). Mode 2: M. oryzae cells require more ribose 5-phosphate for biosynthetic purposes than NADPH. Fructose 6-phosphate and glyceraldehyde 3-phosphate in the glycolytic pathway are converted to ribose 5-phosphate in the non-oxidative pentose phosphate pathway (PPP) by the action of transaldolase and transketolase (Tkl1). Mode 3: more NADPH than ribose 5-phosphate is required. G6P fuels NADPH production by G6P dehydrogenase (G6PDH) in the oxidative PPP and is resynthesized in the gluconeogenic pathway by fructose 1,6-bisphosphatase (Fbp1) and Pgi1. G6P is completely oxidized to CO2. Mode 4: NADPH and ATP are required. G6P fluxes through the PPP and into glycolysis via Tkl1 resulting in the production of NADPH and ATP. G6P is converted into pyruvate. Dashed lines indicate steps that have been omitted for clarity. Products of genes functionally characterized in the text are indicated by black spheres.
